Curated chemical-gene interactions, Comparative Toxicogenomics Database
Organism: Caenorhabditis elegans

Interactions in context:
- SOD-2 protein results in decreased susceptibility to [Succimer co-treated with the compound analog] (PMID 22912902)
- SOD-3 protein results in decreased susceptibility to [Succimer co-treated with the compound analog] (PMID 22912902)

Compound: ferric oxide (MeSH C000499)
